N-acetyltyrosine
Mus musculus, Comparative Toxicogenomics Database, MeSH C025787

Effects on cell and tissue processes:
- [Arsenic affects amino acid metabolic process] which results in increased abundance of N-acetyltyrosine, in Serum (PMID 37888683)
- GW 4064 inhibits the reaction [[Arsenic affects amino acid metabolic process] which results in increased abundance of N-acetyltyrosine], in Serum (PMID 37888683)
